Pathway: Catecholamine transferase inhibitors
KEGG reference pathway map07216
Class: Pathway map

Compounds:
  1,2,3-Trihydroxybenzene (C01108)
  Tropolone (C15474)
  U 0521 (C15475)
  Norselegiline (C15476)
  CGP 28014 (C15477)

Related pathways:
  Antidepressants (map07027)

References:
  Sano T et al. [Medicinal Chemistry, an Introduction (7th ed)] (In Japanese) Nankodo (2002)
  Fukai S. [New Drugs Today (6th ed)] (In Japanese) Jiho (1995)
  Tanaka C and Kato R (eds). [New Pharmacology (4th ed)] (In Japanese) Nankodo (2002)
  Guldberg HC and Marsden CA. Catechol-O-methyl transferase: pharmacological aspects and physiological role. Pharmacol Rev 27:135-206 (1975) PMID:1103160
  Micek ST and Ernst ME. Tolcapone: a novel approach to Parkinson's disease. Am J Health Syst Pharm 56:2195-205 (1999) doi:10.1093/ajhp/56.21.2195
  . Tolcapone: new drug. In Parkinson's disease: unacceptable risk of severe hepatitis. Prescrire Int 15:54-7 (2006)
  Kaakkola S et al. General properties and clinical possibilities of new selective inhibitors of catechol O-methyltransferase. Gen Pharmacol 25:813-24 (1994) PMID:7835624
  Tornwall M and Mannisto PT. Effects of three types of catechol O-methylation inhibitors on L-3,4-dihydroxyphenylalanine-induced circling behaviour in rats. Eur J Pharmacol 250:77-84 (1993) PMID:8119326
  Youdim MB et al. Rasagiline [N-propargyl-1R(+)-aminoindan], a selective and potent inhibitor of mitochondrial monoamine oxidase B. Br J Pharmacol 132:500-6 (2001) doi:10.1038/sj.bjp.0703826
  Youdim MB and Bakhle YS. Monoamine oxidase: isoforms and inhibitors in Parkinson's disease and depressive illness. Br J Pharmacol 147 Suppl 1:S287-96 (2006) doi:10.1038/sj.bjp.0706464
  Mannisto PT and Kaakkola S. Catechol-O-methyltransferase (COMT): biochemistry, molecular biology, pharmacology, and clinical efficacy of the new selective COMT inhibitors. Pharmacol Rev 51:593-628 (1999)
  PubMed ids linked to this entry: 10565698, 10581325, 1103160, 11159700, 16402116, 16604736, 7835624, 8119326
